D-glycero-D-manno-heptose 7-phosphate biosynthesis in Fusobacterium nucleatum subsp. nucleatum (strain ATCC 25586 / DSM 15643 / BCRC 10681 / CIP 101130 / JCM 8532 / KCTC 2640 / LMG 13131 / VPI 4355)

Class: Carbohydrate biosynthesis

Sub-pathway: D-glycero-alpha-D-manno-heptose 7-phosphate and D-glycero-beta-D-manno-heptose 7-phosphate from sedoheptulose 7-phosphate
Step 1 of 1: Phosphoheptose isomerase, gene gmhA (FN0502), UniProt Q8R6A2, EC 5.3.1.28
  2 D-sedoheptulose 7-phosphate = D-glycero-alpha-D-manno-heptose 7-phosphate + D-glycero-beta-D-manno-heptose 7-phosphate [RHEA:27489]
  Cofactors: Zn(2+)
  Location: Cytoplasm
  Function: Catalyzes the isomerization of sedoheptulose 7-phosphate in D-glycero-D-manno-heptose 7-phosphate.
  Evidence for the pathway: by sequence model
